A biochemical reaction

## Equation
5-Guanidino-2-oxopentanoate <=> 4-Guanidinobutanal + CO2

## Compounds
- CO2 (C00011, CO2)
- 4-Guanidinobutanal (C02647, C5H11N3O)
- 5-Guanidino-2-oxopentanoate (C03771, C6H11N3O3)

## Substrate-product pairs
- 4-Guanidinobutanal / 5-Guanidino-2-oxopentanoate (RC00506)

## Pathways
- Arginine and proline metabolism (map00330)
- Metabolic pathways (map01100)

Name of this reaction: 2-oxo-5-guanidinopentanoate carboxy-lyase
KEGG reaction R03178

## Enzymes
- 5-guanidino-2-oxopentanoate decarboxylase (EC 4.1.1.75)

## Orthologs
- 5-guanidino-2-oxopentanoate decarboxylase (aruI, K12253)

## Cross-references
- RHEA: 11343
